Relations of Homo sapiens CCT6P3 in Comparative Toxicogenomics Database, through Pathway Commons

CCT6P3 is affected by acrylamide [PMID 32763439]; bisphenol A [PMID 36232920]; methylmercury chloride [PMID 28001369]; sodium arsenite [PMID 34032870]; sunitinib [PMID 31533062]; valproic acid [PMID 28001369].